# tocopherol cyclase
EC 5.5.1.24
Class: Isomerases > Intramolecular lyases > Intramolecular lyases (only sub-subclass identified to date)
Systematic name: delta/gamma-tocopherol lyase (ring-opening)
Also called: VTE1 (gene name); SXD1 (gene name); delta/gamma-tocopherol lyase (decyclizing)

## Reaction
(1) delta-tocopherol = 2-methyl-6-phytylbenzene-1,4-diol
(2) gamma-tocopherol = 2,3-dimethyl-6-phytylbenzene-1,4-diol
(3) delta-tocotrienol = 6-geranylgeranyl-2-methylbenzene-1,4-diol
(4) gamma-tocotrienol = 6-geranylgeranyl-2,3-dimethylbenzene-1,4-diol

## Reactions in KEGG
2-Methyl-6-phytylquinol <=> delta-Tocopherol (R07503)
2,3-Dimethyl-5-phytylquinol <=> gamma-Tocopherol (R07502)
delta-Tocotrienol <=> 6-Geranylgeranyl-2-methylbenzene-1,4-diol (R10623)
gamma-Tocotrienol <=> 6-Geranylgeranyl-2,3-dimethylbenzene-1,4-diol (R10624)

## Substrates
delta-tocopherol; gamma-tocopherol; delta-tocotrienol; gamma-tocotrienol

## Products
2-methyl-6-phytylbenzene-1,4-diol; 2,3-dimethyl-6-phytylbenzene-1,4-diol; 6-geranylgeranyl-2-methylbenzene-1,4-diol; 6-geranylgeranyl-2,3-dimethylbenzene-1,4-diol

## Pathways
Ubiquinone and other terpenoid-quinone biosynthesis (map00130)
Metabolic pathways (map01100)
Biosynthesis of secondary metabolites (map01110)

## Comment
The enzyme has been described from plants and cyanobacteria. It has similar activity with all four listed benzoquinol substrates. Involved in the biosynthesis of vitamin E (tocopherols and tocotrienols).

## Orthologs
tocopherol cyclase (VTE1, SXD1, K09834): Arabidopsis VTE1

## History
EC 5.5.1.24 created 2013

## References
Porfirova S et al. Isolation of an Arabidopsis mutant lacking vitamin E and identification of a cyclase essential for all tocopherol biosynthesis. Proc Natl Acad Sci U S A 99:12495-500 (2002) PMID:12213958
Sattler SE et al. Characterization of tocopherol cyclases from higher plants and cyanobacteria. Evolutionary implications for tocopherol synthesis and function. Plant Physiol 132:2184-95 (2003) PMID:12913173
